# Repulsive guidance molecule (RGM)
Organism: Homo sapiens
Source: UniProt family, family

Members (3):
1. HJV, RGMA, RGMB